Pathway figure: Alkyne–azide cycloaddition analogues of dehydrozingerone as potential anti-prostate cancer inhibitors via the PI3K/Akt/NF-kB pathway
Paper: Alkyne–azide cycloaddition analogues of dehydrozingerone as potential anti-prostate cancer inhibitors via the PI3K/Akt/NF-kB pathway †Electronic supplementary information (ESI) available: 1D and 2D NMR and HRESIMS spectra of all new compounds. NMR spectral data of compounds (1–20) along with HRMS spectral data. See DOI: 10.1039/c7md00267j . Chetan Kumar, et al. Medchemcomm. 2017 Nov 1;8(11):2115-2124. PMC6072283, SF2

Caption: . Synthesis of alkyne–azide cycloaddition derivatives (3–20).
